Reaction: H2O + Neurotensin (1-8) <-> L-Arginine + pyroGlu-Leu-Tyr-Glu-Asn-Lys-Pro (SABIO-RK)
MetaNetX Reaction: MNXR131941

Homo sapiens: angiotensin-converting enzyme 2 (EC 3.4.17.23), ACE2 (Q9BYF1). Source: Hydrolysis of biological peptides by human angiotensin-converting enzyme-related carboxypeptidase (PMID 11815627).
  - Neurotensin (1-8) + H2O => pyroGlu-Leu-Tyr-Glu-Asn-Lys-Pro + L-Arginine; rate law Michaelis-Menten; recombinant; pH 6.5, 22 °C; concentration(Neurotensin (1-8)) 8e-07 to 0.002 M, concentration(unknown compound) 2.5e-11 to 7e-10 M, kcat/Km(Neurotensin (1-8)) 1.9e+05 M^-1 s^-1, kcat 57 ± 12 s^-1, Km(Neurotensin (1-8)) 0.0003 ± 9e-06 M